aroclor 1260
Gadus morhua, Comparative Toxicogenomics Database, MeSH C026987

Interactions in context:
- [Petroleum analog co-treated with aroclor 1242 co-treated with Chlorodiphenyl (54% Chlorine) co-treated with aroclor 1260 co-treated with Polychlorinated Biphenyls co-treated with pentabromodiphenyl ether co-treated with perfluorooctane sulfonic acid] results in increased expression of CYP1A mRNA (PMID 23266412)
- [Petroleum analog co-treated with aroclor 1242 co-treated with Chlorodiphenyl (54% Chlorine) co-treated with aroclor 1260 co-treated with Polychlorinated Biphenyls co-treated with pentabromodiphenyl ether co-treated with perfluorooctane sulfonic acid] results in increased expression of ETNK1 mRNA (PMID 23266412)
- [Petroleum analog co-treated with aroclor 1242 co-treated with Chlorodiphenyl (54% Chlorine) co-treated with aroclor 1260 co-treated with Polychlorinated Biphenyls co-treated with pentabromodiphenyl ether co-treated with perfluorooctane sulfonic acid] results in increased expression of PLA2G3 mRNA (PMID 23266412)
- [Petroleum analog co-treated with aroclor 1242 co-treated with Chlorodiphenyl (54% Chlorine) co-treated with aroclor 1260 co-treated with Polychlorinated Biphenyls co-treated with pentabromodiphenyl ether co-treated with perfluorooctane sulfonic acid] results in decreased expression of PLA2G4C mRNA (PMID 23266412)
- [Petroleum analog co-treated with aroclor 1242 co-treated with Chlorodiphenyl (54% Chlorine) co-treated with aroclor 1260 co-treated with Polychlorinated Biphenyls co-treated with pentabromodiphenyl ether co-treated with perfluorooctane sulfonic acid] results in decreased expression of PNPLA2 mRNA (PMID 23266412)
- [Petroleum analog co-treated with aroclor 1242 co-treated with Chlorodiphenyl (54% Chlorine) co-treated with aroclor 1260 co-treated with Polychlorinated Biphenyls co-treated with pentabromodiphenyl ether co-treated with perfluorooctane sulfonic acid] results in decreased expression of PPARGC1B mRNA (PMID 23266412)
- [Petroleum analog co-treated with aroclor 1242 co-treated with Chlorodiphenyl (54% Chlorine) co-treated with aroclor 1260 co-treated with Polychlorinated Biphenyls co-treated with pentabromodiphenyl ether co-treated with perfluorooctane sulfonic acid] results in decreased expression of SGMS1 mRNA (PMID 23266412)
